Pathway figure: Recycling and Reshaping—E3 Ligases and DUBs in the Initiation of T Cell Receptor-Mediated Signaling and Response
Paper: Recycling and Reshaping—E3 Ligases and DUBs in the Initiation of T Cell Receptor-Mediated Signaling and Response. Clemens Cammann, et al. Int J Mol Sci. 2022 Apr;23(7):3424. PMC8998186, F3
Text mining of the figure suggests these Homo sapiens genes: CYLD, ITCH, LCK, ZAP70, OTUD7B, FYN, USP9X, USP12
Text mining of the figure suggests these Mus musculus genes: Cyld, Itch, Lck, Ve, Zap70, Otud7b, Fyn, Usp9x, Usp12

Caption: Ubiquitination and deubiquitination in proximal T cell signaling. Overview of known ubiquitin E3 ligases (orange) and deubiquitinating enzymes (blue) involved in regulating the initiation of T cell receptor signaling (green). Details are described in the main text of the manuscript. The T cell signaling pathway is indicated by black arrows. Modifications that dampen T cell receptor signaling are indicated by red arrows. Ubiquitin modifications enhancing T cell signaling are indicated by blue arrows.
